Regulon: MetR regulon
Species: Vibrio cholerae O1 biovar eltor str. N16961
Database: RegPrecise 3
Biological process: Methionine biosynthesis
Effector: Homocysteine
Regulator family: LysR
Regulator locus tag: VC1706
Regulog: MetR - Vibrionales
Regulator type: Transcription factor
Regulation mode: repressor (activator)
Size: 5 genes in 4 operons
Method: comparative genomics reconstruction; positions are relative to the first gene's start codon

Regulated operons:
- metE. Site: ATGAAAATTACTAAT at -147 (score 4.3). Genes: metE (VC1704): 5-methyltetrahydropteroyltriglutamate--homocysteine methyltransferase (EC 2.1.1.14).
- metF. Site: ATGAGTAATCTTCAT at -122 (score 4.9). Genes: metF (VC2685): 5,10-methylenetetrahydrofolate reductase (EC 1.5.1.20).
- glyA. Site: ATGAAAAAACTGCAT at -154 (score 5.1). Genes: glyA (VC0941): Serine hydroxymethyltransferase (EC 2.1.2.1).
- VC1705-metR. Site: ATTAGTAATTTTCAT at -121 (score 4.3). Genes: VC1705: hypothetical protein; metR (VC1706): Homocysteine-responsive transcriptional regulator of methionine metabolism, LysR family.
